Organism: Homo sapiens
EC: 3.6.1.-, 3.6.1.22
Location: Peroxisome
General function: Involved in hydrolase activity
Specific function: Hydrolyzes NAD(P)H to NMNH and AMP (2',5'-ADP), and diadenosine diphosphate to AMP. Has also activity towards NAD(P)(+), ADP-ribose and diadenosine triphosphate. May act to regulate the concentration of peroxisomal nicotinamide nucleotide cofactors required for oxidative metabolism in this organelle.
Domains: Ank (PF00023), NUDIX (PF00293), NUDIX-like (PF09296), zf-NADH-PPase (PF09297)

Reactions:
reaction R00103 (experimental data)
reaction R03004 (experimental data)

Pathways:
Nicotinate and nicotinamide metabolism (map00760); Nicotinate and nicotinamide metabolism (map00760); Peroxisome (map04146)

Associated metabolites:
Nicotinamide ribotide; NAD; Nicotinic acid mononucleotide; Nicotinic acid adenine dinucleotide; Magnesium; Manganese; Adenosine monophosphate; NADH; Water

Gene Ontology:
Biological process: NAD catabolic process; NADP catabolic process
Cellular component: peroxisome; nucleus
Function: ion binding; cation binding; metal ion binding; binding; catalytic activity; hydrolase activity
Molecular function: metal ion binding; NADH pyrophosphatase activity; NAD+ diphosphatase activity

References:
PMID 14702039, PMID 15489334, PMID 11230166, PMID 12790796

Protein: Peroxisomal NADH pyrophosphatase NUDT12 (gene NUDT12, UniProt Q9BQG2, HMDBP07403, locus 5q21.2); also called Nucleoside diphosphate-linked moiety X motif 12, Nudix motif 12